Organism: Burkholderia thailandensis (strain ATCC 700388 / DSM 13276 / CCUG 48851 / CIP 106301 / E264)

Sub-pathway: L-histidine from 5-phospho-alpha-D-ribose 1-diphosphate
Step 1 of 9: ATP phosphoribosyltransferase, gene hisG (BTH_I2994), UniProt Q2SUA1, EC 2.4.2.17
  1-(5-phospho-beta-D-ribosyl)-ATP + diphosphate = 5-phospho-alpha-D-ribose 1-diphosphate + ATP [RHEA:18473]
  Location: Cytoplasm
  Function: Catalyzes the condensation of ATP and 5-phosphoribose 1-diphosphate to form N'-(5'-phosphoribosyl)-ATP (PR-ATP). Has a crucial role in the pathway because the rate of histidine biosynthesis seems to be controlled primarily by regulation of HisG enzymatic activity.
  Evidence for the pathway: by sequence model
Step 1 of 9: ATP phosphoribosyltransferase regulatory subunit, gene hisZ (BTH_I2244), UniProt Q2SWD4
  Location: Cytoplasm
  Function: Required for the first step of histidine biosynthesis. May allow the feedback regulation of ATP phosphoribosyltransferase activity by histidine.
  Evidence for the pathway: by sequence model
Step 2 of 9: Phosphoribosyl-ATP pyrophosphatase, gene hisE (BTH_I2985), UniProt Q2SUB0, EC 3.6.1.31
  1-(5-phospho-beta-D-ribosyl)-ATP + H2O = 1-(5-phospho-beta-D-ribosyl)-5'-AMP + diphosphate + H(+) [RHEA:22828]
  Location: Cytoplasm
  Evidence for the pathway: by sequence model
Step 4 of 9: 1-(5-phosphoribosyl)-5-[(5-phosphoribosylamino)methylideneamino] imidazole-4-carboxamide isomerase, gene hisA (BTH_I2988), UniProt Q2SUA7, EC 5.3.1.16
  1-(5-phospho-beta-D-ribosyl)-5-[(5-phospho-beta-D-ribosylamino)methylideneamino]imidazole-4-carboxamide = 5-[(5-phospho-1-deoxy-D-ribulos-1-ylimino)methylamino]-1-(5-phospho-beta-D-ribosyl)imidazole-4-carboxamide [RHEA:15469]
  Location: Cytoplasm
  Evidence for the pathway: by sequence model
Step 5 of 9: Imidazole glycerol phosphate synthase subunit HisF, gene hisF (BTH_I2987), UniProt Q2SUA8, EC 4.3.2.10
  5-[(5-phospho-1-deoxy-D-ribulos-1-ylimino)methylamino]-1-(5-phospho-beta-D-ribosyl)imidazole-4-carboxamide + L-glutamine = D-erythro-1-(imidazol-4-yl)glycerol 3-phosphate + 5-amino-1-(5-phospho-beta-D-ribosyl)imidazole-4-carboxamide + L-glutamate + H(+) [RHEA:24793]
  Location: Cytoplasm
  Evidence for the pathway: by sequence model
Step 6 of 9: Imidazoleglycerol-phosphate dehydratase, gene hisB (BTH_I2991), UniProt Q2SUA4, EC 4.2.1.19
  D-erythro-1-(imidazol-4-yl)glycerol 3-phosphate = 3-(imidazol-4-yl)-2-oxopropyl phosphate + H2O [RHEA:11040]
  Location: Cytoplasm
  Evidence for the pathway: by sequence model

Pathway: L-histidine biosynthesis (amino-acid biosynthesis) in Burkholderia thailandensis (strain ATCC 700388 / DSM 13276 / CCUG 48851 / CIP 106301 / E264).
